Relations of Homo sapiens GUCY1A1 in HumanCyc, through Pathway Commons
Pathway Commons derived these pairs by rule from the database's reactions. Any PMIDs belong to those reactions, and may not test the pair.

GUCY1A1 catalyses a step that follows the step catalysed by NME1 [PMID 1352257, 7601467, 7761400, 7777544, 7954658, 8838319 and 9 more]; NME2 [PMID 1352257, 7601467, 7761400, 7777544, 7954658, 8838319 and 9 more]; NME2P1; NME3 [PMID 1352257, 7601467, 7761400, 7777544, 7954658, 8838319 and 8 more]; NME4 [PMID 9098850]; NME5; NME6 [PMID 1352257, 7601467, 7761400, 7777544, 7954658, 8838319 and 8 more]; NME7.
GUCY1A1 catalyses a step that precedes the step catalysed by PDE10A [PMID 1352257, 1356371, 7601467, 7761400, 7777544, 7954658 and 31 more]; PDE11A [PMID 1352257, 1356371, 7601467, 7761400, 7777544, 7954658 and 31 more]; PDE6A [PMID 1352257, 1356371, 1720239, 1722240, 2155175, 2161380 and 43 more]; PDE6C [PMID 1352257, 7601467, 7761400, 7777544, 7954658, 8786098 and 24 more]; PDE9A [PMID 1356371, 7777544, 7983048, 8557689, 9119368, 10037746 and 2 more].
GUCY1A1 controls consumption of GTP(4-) [PMID 1352257, 1356371, 7601467, 7761400, 7777544, 7954658 and 13 more].
GUCY1A1 controls production of 3',5'-cyclic GMP(1-) [PMID 1352257, 7601467, 7761400, 7777544, 7954658, 8838319 and 8 more].